Activation of the kinase activity of EIF2AK4/GCN2 by isoform ZAKalpha of MAP3K20 in response to ribosome collisions (Human)
GO-CAM causal activity model. Organism: Homo sapiens.

Activities:
1. stalled ribosome sensor activity, enabled by MAP3K20 [direct assay: PMID 32610081]
   occurs in: cytoplasm [PMID 32610081]
   part of: negative regulation of translation in response to endoplasmic reticulum stress [PMID 32610081]
   directly positively regulates (+) step 2 (EIF2AK4 eukaryotic translation initiation factor 2alpha kinase activity) [direct assay: PMID 32610081]
2. eukaryotic translation initiation factor 2alpha kinase activity, enabled by EIF2AK4 [direct assay: PMID 25329545]
   input: EIF2S1 [PMID 25329545]
   occurs in: cytosol [GO_REF:0000033]
   part of: GCN2-mediated signaling [PMID 25329545]
   directly negatively regulates (-) step 3 (EIF2S1 cap-dependent translation initiation factor activity) [direct assay: PMID 25329545]
3. cap-dependent translation initiation factor activity, enabled by EIF2S1 [direct assay: PMID 16289705]
   occurs in: cytosol [GO_REF:0000024]
   part of: translational initiation [PMID 16289705]

Gene products: EIF2AK4, EIF2S1, MAP3K20